MNXR144968: dihydrolipoyl dehydrogenase

Reaction: NADH + Lipoylprotein = dihydrolipoyl group + NAD(+)
Not balanced or not checked.
Compounds:
- NADH (MNXM10; chebi:57945), C21H27N7O14P2, charge -2, SMILES NC(=O)C1=CN([C@@H]2O[C@H](COP(=O)([O-])OP(=O)([O-])OC[C@H]3O[C@@H](N4C=NC5=C4N=CN=C5N)[C@H](O)[C@@H]3O)[C@@H](O)[C@H]2O)C=CC1
- Lipoylprotein (MNXM741248; sabiorkM:5965), C14H20N3O5S2*3, charge 0, SMILES [*]C(NC(=O)C([*])NC(=O)C([*])NC(=O)CCCCC1CCSS1)C(=O)O
- dihydrolipoyl group (MNXM731213; chebi:50488), C8H15OS2*, charge 0, SMILES [*]C(=O)CCCCC(S)CCS
- NAD(+) (MNXM8; chebi:57540), C21H26N7O14P2, charge -1, SMILES NC(=O)C1=CC=C[N+]([C@@H]2O[C@H](COP(=O)([O-])OP(=O)([O-])OC[C@H]3O[C@@H](N4C=NC5=C4N=CN=C5N)[C@H](O)[C@@H]3O)[C@@H](O)[C@H]2O)=C1
EC numbers: 1.8.1.4 (dihydrolipoyl dehydrogenase)

The same reaction in each source database:
- SABIO-RK 9140: NAD+ + Dihydrolipoylprotein = NADH + H+ + Lipoylprotein
